V-type proton ATPase subunit d 1 (gene ATP6V0D1, UniProt P61421, HMDBP01349, locus 16q22.1); also called 32 kDa accessory protein, V-ATPase 40 kDa accessory protein, V-ATPase AC39 subunit, V-ATPase subunit d 1, Vacuolar proton pump subunit d 1, p39

Organism: Homo sapiens
Type: enzyme
General function: Involved in hydrogen ion transmembrane transporter activity
Specific function: Subunit of the integral membrane V0 complex of vacuolar ATPase. Vacuolar ATPase is responsible for acidifying a variety of intracellular compartments in eukaryotic cells, thus providing most of the energy required for transport processes in the vacuolar system. May play a role in coupling of proton transport and ATP hydrolysis
Domains: vATP-synt_AC39 (PF01992)

Associated metabolites
Adenosine triphosphate; ADP; Phosphate; Water; Prolyl

Gene Ontology
Component: protein complex; macromolecular complex; proton-transporting v-type atpase, v0 domain; proton-transporting two-sector atpase complex, proton-transporting domain
Function: hydrogen ion transmembrane transporter activity; transmembrane transporter activity; substrate-specific transmembrane transporter activity; ion transmembrane transporter activity; cation transmembrane transporter activity; inorganic cation transmembrane transporter activity; monovalent inorganic cation transmembrane transporter activity; transporter activity
Process: nucleobase, nucleoside, nucleotide and nucleic acid metabolic process; cellular nitrogen compound metabolic process; nucleobase, nucleoside and nucleotide metabolic process; nitrogen compound metabolic process; nucleoside phosphate metabolic process; metabolic process; atp biosynthetic process; nucleotide metabolic process; atp synthesis coupled proton transport; purine ribonucleoside triphosphate biosynthetic process; purine nucleoside triphosphate biosynthetic process; purine nucleotide biosynthetic process; purine nucleotide metabolic process

References
PMID 15489334, PMID 12384298, PMID 8250920, PMID 11118322